MNXR107211: (S)-dihydroorotate:quinone oxidoreductase

Reaction: Quinone (MNXM1776) + (S)-dihydroorotate (MNXM252) = orotate (MNXM235) + a quinol (MNXM4100)
Not balanced or not checked.
Compounds:
- Quinone (MNXM1776; keggC:C15602)
- (S)-dihydroorotate (MNXM252; chebi:30864), C5H5N2O4, charge -1, SMILES O=C1C[C@@H](C(=O)[O-])NC(=O)N1
- orotate (MNXM235; chebi:30839), C5H3N2O4, charge -1, SMILES O=C1C=C(C(=O)[O-])NC(=O)N1
- a quinol (MNXM4100; metacycM:Reduced-Quinones), C6H2O2*4, charge 0, SMILES [*]C1=C([*])C(O)=C([*])C([*])=C1O
EC numbers: 1.3.5.2 (dihydroorotate dehydrogenase (quinone))

The same reaction in each source database:
- KEGG R01868 ((S)-dihydroorotate:quinone oxidoreductase): (S)-Dihydroorotate + Quinone <=> Orotate + Hydroquinone
